Automatic matches of the figure's words to Homo sapiens gene names (unchecked): PLAU, COMT, AR, HRAS

Caption: Core target-biological process-signal pathway network. The square represents DXP anti-EC targets, the triangle represents the top 15 signaling pathway, and the arrow represents the top 15 biological processes.
Paper: Exploration of the Molecular Mechanism of Danzhi Xiaoyao Powder in Endometrial Cancer through Network Pharmacology. Lanyu Li, et al. Evid Based Complement Alternat Med. 2022;2022:8330926. PMC9239783, F6
Pathway figure: Exploration of the Molecular Mechanism of Danzhi Xiaoyao Powder in Endometrial Cancer through Network Pharmacology
